Organism: Homo sapiens
Source: PhosphoSitePlus regulatory sites

Modified sites with a known effect (1):
- S191 phosphorylation: ARAAARLsLTDPLVA | function: molecular association, regulation; receptor desensitization, altered | process: cell adhesion, altered | protein binding: 14-3-3 zeta (induced) | PMID 12361948; 9454760

Protein: GP1BB (glycoprotein Ib platelet subunit beta)
Protein type: Cell surface; Membrane protein, integral
UniProt: P13224
